Organism: Xanthomonadales
Source: RegPrecise 3
Regulator type: Transcription factor
Regulation mode: repressor
Genomes: Xylella fastidiosa 9a5c (4 genes); Xanthomonas campestris pv. campestris str. ATCC 33913 (4 genes); Stenotrophomonas maltophilia K279a (6 genes); Xanthomonas axonopodis pv. citri str. 306 (4 genes)
Most common sites: CCCCACTATCTTGGGG, TCACAGCATTTTGTGT, CCCCATTATCTTGTGG, TTCCCACATTATGTGT, CCCCACTATCTTGTGG, TTACCGCATCTTGTGT

Regulated gene orthologs, most conserved first:
- trxA (Thioredoxin): 4 of 4 genomes (XF1199, XCC3983, Smlt2839, XAC4072)
- nrdA (Ribonucleotide reductase of class Ia (aerobic), alpha subunit (EC 1.17.4.1)): 3 of 4 genomes (XF1196, XCC3986, XAC4075)
- nrdB (Ribonucleotide reductase of class Ia (aerobic), beta subunit (EC 1.17.4.1)): 3 of 4 genomes (XF1197, XCC3985, XAC4074)
- nrdA1 (Ribonucleotide reductase of class Ia (aerobic), alpha subunit (EC 1.17.4.1)): 1 of 4 genomes (Smlt0247)
- nrdB1 (Ribonucleotide reductase of class Ia (aerobic), beta subunit (EC 1.17.4.1)): 1 of 4 genomes (Smlt0248)
- nrdA2 (Ribonucleotide reductase of class Ia (aerobic), alpha subunit (EC 1.17.4.1)): 1 of 4 genomes (Smlt2842)
- nrdB2 (Ribonucleotide reductase of class Ia (aerobic), beta subunit (EC 1.17.4.1)): 1 of 4 genomes (Smlt2841)

Regulog: NrdR - Xanthomonadales
Biological process: Deoxyribonucleotide biosynthesis
Effector: Deoxyribonucleotides
Regulator family: NrdR
